Pathway: L-threonine biosynthesis
Organism: Corynebacterium glutamicum (strain ATCC 13032 / DSM 20300 / JCM 1318 / BCRC 11384 / CCUG 27702 / LMG 3730 / NBRC 12168 / NCIMB 10025 / NRRL B-2784 / 534)

Class: Amino-acid biosynthesis

Sub-pathway: L-threonine from L-aspartate
Step 1 of 5: Aspartokinase, gene lysC (Cgl0251), UniProt P26512, EC 2.7.2.4
  L-aspartate + ATP = 4-phospho-L-aspartate + ADP [RHEA:23776]
  Regulation: Feedback inhibition by lysine and threonine, but he enzyme is moderately inhibited by lysine alone, and threonine alone has no effect.
  Function: Catalyzes the phosphorylation of the beta-carboxyl group of aspartic acid with ATP to yield 4-phospho-L-aspartate, which is involved in the branched biosynthetic pathway leading to the biosynthesis of amino acids lysine, threonine, isoleucine and methionine.
Step 2 of 5: Aspartate-semialdehyde dehydrogenase, gene asd (Cgl0252), UniProt P0C1D8, EC 1.2.1.11
  L-aspartate 4-semialdehyde + phosphate + NADP(+) = 4-phospho-L-aspartate + NADPH + H(+) [RHEA:24284]
  Function: Catalyzes the NADPH-dependent formation of L-aspartate-semialdehyde (L-ASA) by the reductive dephosphorylation of L-aspartyl-4-phosphate.
  Evidence for the pathway: by sequence model
Step 3 of 5: Homoserine dehydrogenase, gene hom (Cgl1183), UniProt P08499, EC 1.1.1.3
  L-aspartate 4-semialdehyde + NADPH + H(+) => L-homoserine + NADP(+) [RHEA:15761] PMID:1743520, PMID:4394351
  L-aspartate 4-semialdehyde + NADH + H(+) => L-homoserine + NAD(+) [RHEA:15757] PMID:1743520, PMID:4394351
  Cofactors: a metal cation
  Regulation: Feedback inhibition by threonine.
  Evidence for the pathway: by similarity
Step 4 of 5: Homoserine kinase, gene thrB (Cgl1184), UniProt P07128, EC 2.7.1.39
  L-homoserine + ATP = O-phospho-L-homoserine + ADP + H(+) [RHEA:13985]
  Location: Cytoplasm
  Function: Catalyzes the ATP-dependent phosphorylation of L-homoserine to L-homoserine phosphate.
Step 5 of 5: Threonine synthase, gene thrC (Cgl2220), UniProt P23669, EC 4.2.3.1
  O-phospho-L-homoserine + H2O = L-threonine + phosphate [RHEA:10840] PMID:8074505
  Cofactors: pyridoxal 5'-phosphate
